# Simeprevir
KEGG drug group DG01246

[Class]
  Antiviral
  DG02001  NS3/4A inhibitor
  Metabolizing enzyme substrate
  DG01633  CYP3A substrate
  Metabolizing enzyme inhibitor
  DG02852  CYP3A inhibitor
  Transporter substrate
  DG01665  ABCB1 (P-GP) substrate
  DG02856  SLCO1B1 (OATP1B1) substrate
  Transporter inhibitor
  DG01622  ABCB1 (P-GP) inhibitor
  DG02862  ABCG2 (BCRP) inhibitor
  DG02865  SLCO1B1 (OATP1B1) inhibitor

[Members]
  D10081  Simeprevir (JAN/USAN)
  D10469  Simeprevir sodium (JAN)

[Comment]
  ATC code: J05AP05
